Pathway figure: ROS promote ginsenoside biosynthesis under water stress
Paper: Effects of water stress on secondary metabolism of Panax ginseng fresh roots. Wei Zhang, et al. PLoS One. 2024;19(11). PMC11602063, F15
Automatic matches of the figure's words to Homo sapiens gene names (unchecked): HMGCR, KLHL27, CAT, BAS

Caption: Green boxes represent enzymes and red dashed arrows represent the relationship between ROS and the activities of key enzymes of the ginsenoside synthesis pathway
